# Retinoid isomerohydrolase (gene RPE65, UniProt Q9YGX2, HMDBP13938); also called All-trans-retinyl-palmitate hydrolase, Lutein isomerase, Meso-zeaxanthin isomerase, Retinal pigment epithelium-specific 65 kDa protein, Retinol isomerase

Organism: Gallus gallus
EC: 3.1.1.64, 5.3.3.22
Specific function: Critical isomerohydrolase in the retinoid cycle involved in regeneration of 11-cis-retinal, the chromophore of rod and cone opsins. Catalyzes the cleavage and isomerization of all-trans-retinyl fatty acid esters to 11-cis-retinol which is further oxidized by 11-cis retinol dehydrogenase to 11-cis-retinal for use as visual chromophore (PubMed:19490105). Essential for the production of 11-cis retinal for both rod and cone photoreceptors (By similarity). Also capable of catalyzing the isomerization of lutein to meso-zeaxanthin an eye-specific carotenoid (PubMed:28874556). The soluble form binds vitamin A (all-trans-retinol), making it available for LRAT processing to all-trans-retinyl ester. The membrane form, palmitoylated by LRAT, binds all-trans-retinyl esters, making them available for IMH (isomerohydrolase) processing to all-cis-retinol. The soluble form is regenerated by transferring its palmitoyl groups onto 11-cis-retinol, a reaction catalyzed by LRAT (By similarity).
Domains: RPE65 (PF03055)

## Reactions
An all-trans-retinyl ester + Water = 11-cis-Retinol + a fatty acid (experimental data)
Retinyl ester + Water = 11-cis-Retinol + Fatty acid (experimental data; R08388)

## Pathways
Retinol metabolism (map00830)

## Gene Ontology
Biological process: zeaxanthin biosynthetic process; response to stimulus; visual perception; retinoid metabolic process
Cellular component: membrane; endoplasmic reticulum membrane; plasma membrane
Molecular function: metal ion binding; retinol isomerase activity; retinal isomerase activity; cardiolipin binding; phosphatidylserine binding; all-trans-retinyl-palmitate hydrolase, 11-cis retinol forming activity; all-trans-retinyl-ester hydrolase, 11-cis retinol forming activity; isomerase activity; oxidoreductase activity, acting on single donors with incorporation of molecular oxygen, incorporation of two atoms of oxygen; phosphatidylcholine binding

## References
PMID 19490105, PMID 25112876, PMID 28874556